chloride intracellular channel protein 3
KEGG ortholog K05023
Symbol: CLIC3

Functional classification:
KEGG Orthology (KO) > Brite Hierarchies > Protein families: signaling and cellular processes > Ion channels
Ion channels > Chloride channels > Chloride channel, intracellular (CLIC)

Genes in model organisms:
Homo sapiens (human): CLIC3
Mus musculus (house mouse): Clic3
Rattus norvegicus (rat): Clic3
Danio rerio (zebrafish): clic3

Cross-references:
GO: 0005247
TC: 1.A.12.1.7

References:
Qian Z et al. Molecular cloning and characterization of a mitogen-activated protein kinase-associated intracellular chloride channel. J Biol Chem 274:1621-7 (1999) PMID:9880541
